A compound

## Properties
  Formula: C20H21NO4
  Exact mass: 339.1471
  Mol weight: 339.38

## Reactions
  this compound + 2 Oxygen + H+ <=> Berberine + 2 Hydrogen peroxide (R02880, EC 1.3.3.8)
  Isocorypalmine + [Reduced NADPH---hemoprotein reductase] + Oxygen <=> this compound + [Oxidized NADPH---hemoprotein reductase] + 2 H2O (R04400, EC 1.14.19.68)
  S-Adenosyl-L-methionine + this compound <=> S-Adenosyl-L-homocysteine + (S)-cis-N-Methylcanadine (R08789, EC 2.1.1.122)

## Pathways
  Isoquinoline alkaloid biosynthesis (map00950)
  Metabolic pathways (map01100)
  Biosynthesis of secondary metabolites (map01110)

## Modules
  Noscapine biosynthesis, (S)-reticuline => noscapine (M00946)

## Classification
  Phytochemical compounds > Alkaloids > Alkaloids derived from tyrosine > Isoquinoline alkaloids

The compound described above: (S)-Canadine
KEGG compound C03329
Also called: (S)-Tetrahydroberberine; (13aS)-5,8,13,13a-Tetrahydro-9,10-dimethoxy-6H-benzo[g]-1,3-benzodioxolo[5,6-a]quinolizine; (-)-Canadine

## Cross-references
  CAS: 5096-57-1
  PubChem: 6176
  ChEBI: 16592
  KNApSAcK: C00001827 C00028005
  J-GLOBAL: J71.178K
